Organism: Homo sapiens
Source: CollecTRI
Content: signed transcription factor to target gene interactions collected from curated and text-mined resources

Activated targets (2):
- APOE (apolipoprotein E): ExTRI, NTNU curated; PMID 11038359
- CAMK2A (calcium/calmodulin dependent protein kinase II alpha): ExTRI, NTNU curated; PMID 16157407

Repressed targets (2):
- TCF4 (transcription factor 4): TRRUST; PMID 21908606
- DRD1 (dopamine receptor D1): DoRothEA-A, ExTRI, NTNU curated; PMID 10984499

Targets with no sign in the literature, counted as activated by default (3):
- SLC13A4 (solute carrier family 13 member 4): ExTRI, NTNU curated, TRRUST; PMID 23485456
- SLC6A4 (solute carrier family 6 member 4): ExTRI, NTNU curated; PMID 20676059
- CDKN2A (cyclin dependent kinase inhibitor 2A): HTRI; PMID 19340300

Transcription factor: ZIC2 (Zic family zinc finger 2)
